Possible Homo sapiens genes, matched automatically to the figure's text: CTLA4, TOX, EOMES, CD160, IFNG, TNF, CD244, TIGIT

Caption: T-cell differentiation. The differentiation pathway of exhausted T cells (left panel) is distinct from that of effector T cells (right panel), and these cells show clear phenotypic and functional differences. The differentiation pathway of dysfunctional CLL T cells (middle panel) is currently unknown and these cells show features of exhausted as well as effector T cells. The dotted lines represent the possibility of CLL T cells to be on the path towards exhaustion or effector cell. The phenotypic characteristics depicted here are cell-surface markers, metabolic features and transcription factor profiles. PD-1: programmed death protein-1, CTLA4: cytotoxic T-lymphocyte-associated protein-4, TIM3: T-cell immunoglobulin and mucin-domain containing-3, TIGIT: T cell immunoreceptor with Ig and ITIM domains, KLRG1: killer cell lectin-like receptor subfamily G member-1, ROS: reactive oxygen species, IL-10: interleukin-10, TBG-b: transforming growth factor-beta, IFNγ: interferongamma, TNF: tumor necrosis factor, TCF-1: T cell factor-1, TOX: thymocyte selection-associated high mobility group box protein, T-bet: T-box expressed in T cells, Eomes: eomesodermin, Blimp-1: B-lymphocyte-induced maturation protein-1.
Paper: T-cell dysfunction in chronic lymphocytic leukemia from an epigenetic perspective. Fleur S. Peters, et al. Haematologica. 2021 May 1;106(5):1234-1243. PMC8586819, F2
Pathway figure: T-cell dysfunction in chronic lymphocytic leukemia from an epigenetic perspective
